RHEA:80531: 2,4,6-trinitrotoluene + glutathione + AH2 = S-(2,4-dinitro-6-hydroxylaminotoluyl)glutathione + A + H2O

Left side:
- 2,4,6-trinitrotoluene: CHEBI:46053; formula C7H5N3O6, charge 0; SMILES Cc1c([N+](=O)[O-])cc([N+](=O)[O-])cc1[N+](=O)[O-]
- glutathione [glutathionate(1−)]: CHEBI:57925; formula C10H16N3O6S, charge -1; SMILES [NH3+][C@@H](CCC(=O)N[C@@H](CS)C(=O)NCC(=O)[O-])C(=O)[O-]
- AH2 [hydrogen donor]: CHEBI:17499; formula H2R, charge 0; SMILES [H]*[H]
Right side:
- S-(2,4-dinitro-6-hydroxylaminotoluyl)glutathione [S-(2,4-dinitro-6-hydroxylaminotoluyl)glutathione (1−)]: CHEBI:231533; formula C17H21N6O11S, charge -1; SMILES [NH3+][C@@H](CCC(=O)N[C@@H](CSCc1c(NO)cc([N+](=O)[O-])cc1[N+](=O)[O-])C(=O)NCC(=O)[O-])C(=O)[O-]
- A [hydrogen acceptor]: CHEBI:13193; formula R, charge 0; SMILES *
- H2O [water]: CHEBI:15377; formula H2O, charge 0; SMILES O
Reaction SMILES (left to right): CC1=C([N+](=O)[O-])C=C([N+](=O)[O-])C=C1[N+](=O)[O-].[NH3+][C@@H](CCC(=O)N[C@@H](CS)C(=O)NCC(=O)[O-])C(=O)[O-].[H]*[H]>>[NH3+][C@@H](CCC(=O)N[C@@H](CSCC1=C(NO)C=C([N+](=O)[O-])C=C1[N+](=O)[O-])C(=O)NCC(=O)[O-])C(=O)[O-].*.[H]O[H]
Status: approved, chemically balanced.

Literature: PMID:24733884
